# IDH2 mutation
KEGG variant 3418v2, Homo sapiens
Type: Loss of function
Gene: IDH2  isocitrate dehydrogenase (NADP(+)) 2

## Variations
  mutations; OmimVar: 147650

## Networks
  Citrate cycle and pyruvate metabolism (nt06031)

## Diseases
  D-2-hydroxyglutaric aciduria (H01225)

## References
  Kranendijk M et al. IDH2 mutations in patients with D-2-hydroxyglutaric aciduria. Science 330:336 (2010) doi:10.1126/science.1192632
